A drug group

## Class
  Antiviral
  DG02840  Anti-herpesvirus agent

This drug group is Penciclovir.
KEGG drug group DG00408

## Members
  D05407  Penciclovir (USAN/INN)  <US>
  D02124  Penciclovir sodium (USAN)

## Comment
  ATC code: D06BB06 J05AB13
